Reaction: O2 + 2 Deethylatrazine <-> 2 Acetone + 2 Deisopropyldeethylatrazine (SABIO-RK)
Pathways: Atrazine degradation; Microbial metabolism in diverse environments
KEGG Reaction: R05568